Relations of Homo sapiens POLD2P1 in Comparative Toxicogenomics Database, through Pathway Commons

POLD2P1 is affected by chloropicrin [PMID 26352163].